Ortholog: caspase 4
KEGG ortholog K04394
Symbol: CASP4, CASP11
EC: 3.4.22.57, 3.4.22.64

## Pathways
  Neutrophil extracellular trap formation (map04613)
  NOD-like receptor signaling pathway (map04621)
  Pathogenic Escherichia coli infection (map05130)
  Shigellosis (map05131)
  Salmonella infection (map05132)

## Functional classification
  KEGG Orthology (KO) > Brite Hierarchies > Protein families: metabolism > Peptidases and inhibitors
  Enzymes > 3. Hydrolases > 3.4  Acting on peptide bonds (peptidases) > 3.4.22  Cysteine endopeptidases > 3.4.22.57  caspase-4
  Enzymes > 3. Hydrolases > 3.4  Acting on peptide bonds (peptidases) > 3.4.22  Cysteine endopeptidases > 3.4.22.64  caspase-11
  Peptidases and inhibitors > Cysteine peptidases > Family C14: caspase family

## Genes in model organisms
  Homo sapiens (human): CASP4
  Mus musculus (house mouse): Casp4
  Rattus norvegicus (rat): Casp4

## References
  Kamada S et al. Caspase-4 and caspase-5, members of the ICE/CED-3 family of cysteine proteases, are CrmA-inhibitable proteases. Cell Death Differ 4:473-8 (1997) doi:10.1038/sj.cdd.4400268
  Munday NA et al. Molecular cloning and pro-apoptotic activity of ICErelII and ICErelIII, members of the ICE/CED-3 family of cysteine proteases. J Biol Chem 270:15870-6 (1995) PMID:7797592
  Wang S et al. Murine caspase-11, an ICE-interacting protease, is essential for the activation of ICE. Cell 92:501-9 (1998) PMID:9491891
  Wang S et al. Identification and characterization of Ich-3, a member of the interleukin-1beta converting enzyme (ICE)/Ced-3 family and an upstream regulator of ICE. J Biol Chem 271:20580-7 (1996) PMID:8702803
